MNXR189982: reaction in the MetaNetX namespace

Reaction: a ganglioside GM2 (d18:1(4E)) (MNXM1103864) + D-galactose (MNXM1108176) = a ganglioside GM1 (d18:1(4E)) (MNXM1105922) + H2O (WATER)
Not balanced or not checked.
Compounds:
- a ganglioside GM2 (d18:1(4E)) (MNXM1103864; chebi:71502), C50H85N3O26*, charge -1, SMILES [*]C(=O)N[C@@H](CO[C@@H]1O[C@H](CO)[C@@H](O[C@@H]2O[C@H](CO)[C@H](O[C@@H]3O[C@H](CO)[C@H](O)[C@H](O)[C@H]3NC(C)=O)[C@H](O[C@]3(C(=O)[O-])C[C@H](O)[C@@H](NC(C)=O)[C@H]([C@H](O)[C@H](O)CO)O3)[C@H]2O)[C@H](O)[C@H]1O)[C@H](O)/C=C/CCCCCCCCCCCCC
- D-galactose (MNXM1108176; chebi:4139), C6H12O6, charge 0, SMILES OC[C@H]1OC(O)[C@H](O)[C@@H](O)[C@H]1O
- a ganglioside GM1 (d18:1(4E)) (MNXM1105922; chebi:77709), C56H95N3O31*, charge -1, SMILES [*]C(=O)N[C@@H](CO[C@@H]1O[C@H](CO)[C@@H](O[C@@H]2O[C@H](CO)[C@H](O[C@@H]3O[C@H](CO)[C@H](O)[C@H](O[C@@H]4O[C@H](CO)[C@H](O)[C@H](O)[C@H]4O)[C@H]3NC(C)=O)[C@H](O[C@]3(C(=O)[O-])C[C@H](O)[C@@H](NC(C)=O)[C@H]([C@H](O)[C@H](O)CO)O3)[C@H]2O)[C@H](O)[C@H]1O)[C@H](O)/C=C/CCCCCCCCCCCCC
- H2O (WATER; mnx:WATER), H2O, charge 0, SMILES [H]O[H]

The same reaction in each source database:
- Rhea 48048: a ganglioside GM1 (d18:1(4E)) + H2O = a ganglioside GM2 (d18:1(4E)) + D-galactose
